Goblet Cell module
AsthmaMap. Organism: Homo sapiens.

Influences (the arrows give direction, not sign):
- IL21 [Goblet cell:extracellular] -> IL17A [Goblet cell:extracellular]
- IL21 [Goblet cell:extracellular] -> IL17F [Goblet cell:extracellular]
- IL17A [Goblet cell:extracellular] -> IL17RA [Goblet cell:membrane]
- IL17A [Goblet cell:extracellular] -> IL17RC [Goblet cell:membrane]
- IL17A [Goblet cell:extracellular] -> MMP1 [Goblet cell:extracellular]
- IL17A [Goblet cell:extracellular] -> MMP9 [Goblet cell:extracellular]
- IL17A [Goblet cell:extracellular] -> TNFSF11 [Goblet cell:extracellular]
- IL17A [Goblet cell:extracellular] -> MMP3 [Goblet cell:extracellular]
- IL17A [Goblet cell:extracellular] -> PTMs in IL-17-induced CIKS-independent signaling pathway [Goblet cell:cytosol]
- IL17RA [Goblet cell:membrane] -> TRAF3IP2 [Goblet cell:cytosol]
- IL17RA [Goblet cell:membrane] -> JAK1 [Goblet cell:cytosol]
- IL17RA [Goblet cell:membrane] -> JAK2 [Goblet cell:cytosol]
- IL17RA [Goblet cell:membrane] -> MAP2K1; MAP2K2 [Goblet cell:cytosol]
- IL17RA [Goblet cell:membrane] -> MAP3K7 [Goblet cell:cytosol]
- IL17RA [Goblet cell:membrane] -> TRAF6 [Goblet cell:cytosol]
- IL17RA [Goblet cell:membrane] -> TRAF3 [Goblet cell:cytosol]
- IL17RA [Goblet cell:membrane] -> PTMs in IL-17-induced CIKS-dependent MAPK signaling pathways [Goblet cell:cytosol]
- IL17RA [Goblet cell:membrane] -> GSK3B [Goblet cell:cytosol]
- IL17RA [Goblet cell:membrane] -> JAK3 [Goblet cell:cytosol]
- IL17RA [Goblet cell:membrane] -> TYK2 [Goblet cell:cytosol]
- IL17RA [Goblet cell:membrane] -> RAF1 [Goblet cell:cytosol]
- IL17RA [Goblet cell:membrane] -> MAPK14;MAPK11; MAPK13;MAPK12 [Goblet cell:cytosol]
- TRAF3IP2 [Goblet cell:cytosol] -> IKBKG [Goblet cell:cytosol]
- TRAF3IP2 [Goblet cell:cytosol] -> MAP3K7 [Goblet cell:cytosol]
- TRAF3IP2 [Goblet cell:cytosol] -> TRAF6 [Goblet cell:cytosol]
- TRAF3IP2 [Goblet cell:cytosol] -> TRAF2 [Goblet cell:cytosol]
- TRAF3IP2 [Goblet cell:cytosol] -> TRAF5 [Goblet cell:cytosol]
- TRAF3IP2 [Goblet cell:cytosol] -> UBB;UBC [Goblet cell:cytosol]
- TRAF3IP2 [Goblet cell:cytosol] -> CHUK;IKBKB [Goblet cell:cytosol]
- TRAF3IP2 [Goblet cell:cytosol] -> PTMs in IL-17-induced CIKS-independent singaling pathway [Goblet cell:cytosol]
- TRAF3IP2 [Goblet cell:cytosol] -> IKBKE [Goblet cell:cytosol]
- TRAF3IP2 [Goblet cell:cytosol] -> TRAF4 [Goblet cell:cytosol]
- IKBKG [Goblet cell:cytosol] -> CHUK;IKBKB [Goblet cell:cytosol]
- IKBKG [Goblet cell:cytosol] -> PTMs in IL-17-induced CIKS-dependent NF-kB signaling and mRNA stabilization [Goblet cell:cytosol]
- CHUK;IKBKB [Goblet cell:cytosol] -> NFKBIA;NFKBIB; NFKBIE [Goblet cell:nucleus]
- CHUK;IKBKB [Goblet cell:cytosol] -> IKBKG [Goblet cell:cytosol]
- CHUK;IKBKB [Goblet cell:cytosol] -> PTMs in IL-17-induced CIKS-dependent NF-kB signaling and mRNA stabilization [Goblet cell:cytosol]
- CHUK;IKBKB [Goblet cell:cytosol] -> RELA;REL;NFKB1; RELB;NFKB2 [Goblet cell:cytosol]
- CHUK;IKBKB [Goblet cell:cytosol] -> MAP3K8 [Goblet cell:cytosol]
- NFKBIA;NFKBIB; NFKBIE [Goblet cell:nucleus] -> RELA;REL;NFKB1; RELB;NFKB2 [Goblet cell:nucleus]
- RELA;REL;NFKB1; RELB;NFKB2 [Goblet cell:nucleus] -> DEFB4A; DEFB4B [Goblet cell:cytosol]
- RELA;REL;NFKB1; RELB;NFKB2 [Goblet cell:nucleus] -> CEBPB [Goblet cell:nucleus]
- RELA;REL;NFKB1; RELB;NFKB2 [Goblet cell:nucleus] -> CEBPD [Goblet cell:nucleus]
- RELA;REL;NFKB1; RELB;NFKB2 [Goblet cell:nucleus] -> CCL20 [Goblet cell:cytosol]
- RELA;REL;NFKB1; RELB;NFKB2 [Goblet cell:nucleus] -> PTGS2 [Goblet cell:cytosol]
- RELA;REL;NFKB1; RELB;NFKB2 [Goblet cell:nucleus] -> CXCL5 [Goblet cell:cytosol]
- RELA;REL;NFKB1; RELB;NFKB2 [Goblet cell:nucleus] -> CSF3 [Goblet cell:cytosol]
- RELA;REL;NFKB1; RELB;NFKB2 [Goblet cell:nucleus] -> CXCL6 [Goblet cell:cytosol]
- RELA;REL;NFKB1; RELB;NFKB2 [Goblet cell:nucleus] -> CSF2 [Goblet cell:cytosol]
- RELA;REL;NFKB1; RELB;NFKB2 [Goblet cell:nucleus] -> CXCL1 [Goblet cell:cytosol]
- RELA;REL;NFKB1; RELB;NFKB2 [Goblet cell:nucleus] -> ICAM1 [Goblet cell:cytosol]
- RELA;REL;NFKB1; RELB;NFKB2 [Goblet cell:nucleus] -> IL6 [Goblet cell:extracellular]
- RELA;REL;NFKB1; RELB;NFKB2 [Goblet cell:nucleus] -> CXCL8 [Goblet cell:cytosol]
- RELA;REL;NFKB1; RELB;NFKB2 [Goblet cell:nucleus] -> LCN2 [Goblet cell:cytosol]
- RELA;REL;NFKB1; RELB;NFKB2 [Goblet cell:nucleus] -> NOS2 [Goblet cell:cytosol]
- RELA;REL;NFKB1; RELB;NFKB2 [Goblet cell:nucleus] -> Regulation of gene expression [Goblet cell:cytosol]
- RELA;REL;NFKB1; RELB;NFKB2 [Goblet cell:nucleus] -> Regulation of gene expression [Goblet cell:nucleus]
- DEFB4A; DEFB4B [Goblet cell:cytosol] -> Antibacterial activity [Goblet cell:cytosol]
- DEFB4A; DEFB4B [Goblet cell:cytosol] -> Chemotaxis of CCR6-positive T cells [Goblet cell:cytosol]
- DEFB4A; DEFB4B [Goblet cell:cytosol] -> Chemotaxis of CCR6-positive dendritic cells [Goblet cell:cytosol]
- CEBPB [Goblet cell:nucleus] -> CCL2 [Goblet cell:cytosol]
- CEBPB [Goblet cell:nucleus] -> CCL7 [Goblet cell:cytosol]
- CEBPB [Goblet cell:nucleus] -> IL6 [Goblet cell:extracellular]
- CEBPB [Goblet cell:nucleus] -> LCN2 [Goblet cell:cytosol]
- CEBPB [Goblet cell:nucleus] -> Regulation of gene expression [Goblet cell:cytosol]
- CEBPB [Goblet cell:nucleus] -> Inhibition of gene expression [Goblet cell:nucleus]
- CCL2 [Goblet cell:cytosol] -> Chemokines and adhesion [Goblet cell:cytosol]
- Chemokines and adhesion [Goblet cell:cytosol] -> Chemotaxis [Goblet cell:cytosol]
- CCL7 [Goblet cell:cytosol] -> Chemokines and adhesion [Goblet cell:cytosol]
- IL6 [Goblet cell:extracellular] -> IL-6 signaling pathway [Goblet cell:cytosol]
- IL6 [Goblet cell:extracellular] -> IL17A [Goblet cell:extracellular]
- IL6 [Goblet cell:extracellular] -> IL17F [Goblet cell:extracellular]
- IL6 [Goblet cell:extracellular] -> MUC5AC [Goblet cell:cytosol]
- IL6 [Goblet cell:extracellular] -> MUC5B [Goblet cell:cytosol]
- IL-6 signaling pathway [Goblet cell:cytosol] -> Inflammatory response [Goblet cell:cytosol]
- IL17F [Goblet cell:extracellular] -> IL17RC [Goblet cell:membrane]
- IL17RC [Goblet cell:membrane] -> IL17RA [Goblet cell:membrane]
- IL17RC [Goblet cell:membrane] -> TRAF3IP2 [Goblet cell:cytosol]
- LCN2 [Goblet cell:cytosol] -> Antibacterial activity [Goblet cell:cytosol]
- CEBPD [Goblet cell:nucleus] -> PTGS2 [Goblet cell:cytosol]
- CEBPD [Goblet cell:nucleus] -> IL6 [Goblet cell:extracellular]
- PTGS2 [Goblet cell:cytosol] -> PGE2 synthesis [Goblet cell:cytosol]
- PGE2 synthesis [Goblet cell:cytosol] -> Prostaglandin 2 biosynthesis [Goblet cell:cytosol]
- CCL20 [Goblet cell:cytosol] -> Antibacterial activity [Goblet cell:cytosol]
- CCL20 [Goblet cell:cytosol] -> Chemotaxis of CCR6-positive T cells [Goblet cell:cytosol]
- CCL20 [Goblet cell:cytosol] -> Chemotaxis of CCR6-positive dendritic cells [Goblet cell:cytosol]
- CXCL5 [Goblet cell:cytosol] -> Neutrophil chemotaxis [Goblet cell:cytosol]
- CSF3 [Goblet cell:cytosol] -> Transcription regulation of granulocyte development [Goblet cell:cytosol]
- Transcription regulation of granulocyte development [Goblet cell:cytosol] -> Granulopoiesis [Goblet cell:cytosol]
- CXCL6 [Goblet cell:cytosol] -> Neutrophil chemotaxis [Goblet cell:cytosol]
- CSF2 [Goblet cell:cytosol] -> GM-CSF signaling [Goblet cell:cytosol]
- GM-CSF signaling [Goblet cell:cytosol] -> Granulopoiesis [Goblet cell:cytosol]
- CXCL1 [Goblet cell:cytosol] -> Neutrophil chemotaxis [Goblet cell:cytosol]
- ICAM1 [Goblet cell:cytosol] -> Cell adhesion [Goblet cell:cytosol]
- CXCL8 [Goblet cell:cytosol] -> Neutrophil chemotaxis [Goblet cell:cytosol]
- NOS2 [Goblet cell:cytosol] -> No synthesis and signaling [Goblet cell:cytosol]
- NOS2 [Goblet cell:cytosol] -> L-Citrulline [Goblet cell:cytosol]
- NOS2 [Goblet cell:cytosol] -> NO [Goblet cell:cytosol]
- NOS2 [Goblet cell:cytosol] -> Antibacterial activity [Goblet cell:cytosol]
- No synthesis and signaling [Goblet cell:cytosol] -> Inhibition of NO mediated signal transduction [Goblet cell:cytosol]
- Regulation of gene expression [Goblet cell:nucleus] -> mRNA stabilization [Goblet cell:cytosol]
- PTMs in IL-17-induced CIKS-dependent NF-kB signaling and mRNA stabilization [Goblet cell:cytosol] -> RELA;REL;NFKB1; RELB;NFKB2 [Goblet cell:cytosol]
- RELA;REL;NFKB1; RELB;NFKB2 [Goblet cell:cytosol] -> TNIP2 [Goblet cell:cytosol]
- RELA;REL;NFKB1; RELB;NFKB2 [Goblet cell:cytosol] -> MAP3K8 [Goblet cell:cytosol]
- TNIP2 [Goblet cell:cytosol] -> MAP3K8 [Goblet cell:cytosol]
- MAP3K8 [Goblet cell:cytosol] -> MAP2K4 [Goblet cell:cytosol]
- MAP3K8 [Goblet cell:cytosol] -> MAP2K1; MAP2K2 [Goblet cell:cytosol]
- MAP3K8 [Goblet cell:cytosol] -> PTMs in IL-17-induced CIKS-dependent MAPK signaling pathways [Goblet cell:cytosol]
- MAP3K8 [Goblet cell:cytosol] -> STAT3 [Goblet cell:nucleus]
- MAP2K4 [Goblet cell:cytosol] -> MAPK10;MAPK8; MAPK9 [Goblet cell:cytosol]
- MAPK10;MAPK8; MAPK9 [Goblet cell:cytosol] -> ELK1 [Goblet cell:nucleus]
- MAPK10;MAPK8; MAPK9 [Goblet cell:cytosol] -> FOS [Goblet cell:nucleus]
- MAPK10;MAPK8; MAPK9 [Goblet cell:cytosol] -> JUN [Goblet cell:nucleus]
- ELK1 [Goblet cell:nucleus] -> COL1A2 [Goblet cell:cytosol]
- ELK1 [Goblet cell:nucleus] -> FOSL1 [Goblet cell:nucleus]
- ELK1 [Goblet cell:nucleus] -> FOS [Goblet cell:nucleus]
- ELK1 [Goblet cell:nucleus] -> JUN [Goblet cell:nucleus]
- COL1A2 [Goblet cell:cytosol] -> Fibrosis [Goblet cell:cytosol]
- JUN [Goblet cell:nucleus] -> FOSL1 [Goblet cell:nucleus]
- MAP2K1; MAP2K2 [Goblet cell:cytosol] -> MAPK1;MAPK3 [Goblet cell:cytosol]
- MAPK1;MAPK3 [Goblet cell:cytosol] -> CREM [Goblet cell:nucleus]
- MAPK1;MAPK3 [Goblet cell:cytosol] -> ELK1 [Goblet cell:nucleus]
- MAPK1;MAPK3 [Goblet cell:cytosol] -> SPHK1 [Goblet cell:cytosol]
- MAPK1;MAPK3 [Goblet cell:cytosol] -> MYC [Goblet cell:nucleus]
- MAPK1;MAPK3 [Goblet cell:cytosol] -> CHUK;IKBKB [Goblet cell:cytosol]
- MAPK1;MAPK3 [Goblet cell:cytosol] -> SP1 [Goblet cell:nucleus]
- MAPK1;MAPK3 [Goblet cell:cytosol] -> JUN;FOS [Goblet cell:cytosol]
- MAPK1;MAPK3 [Goblet cell:cytosol] -> FOS [Goblet cell:nucleus]
- MAPK1;MAPK3 [Goblet cell:cytosol] -> JUN [Goblet cell:nucleus]
- MAPK1;MAPK3 [Goblet cell:cytosol] -> RPS6KA1;RPS6KA2; RPS6KA3 [Goblet cell:cytosol]
- MAPK1;MAPK3 [Goblet cell:cytosol] -> CEBPB [Goblet cell:nucleus]
- CREM [Goblet cell:nucleus] -> NFATC2 [Goblet cell:nucleus]
- CREM [Goblet cell:nucleus] -> NFATC1 [Goblet cell:nucleus]
- CREM [Goblet cell:nucleus] -> TNF [Goblet cell:cytosol]
- NFATC2 [Goblet cell:nucleus] -> IL12B [Goblet cell:cytosol]
- NFATC2 [Goblet cell:nucleus] -> IRF8 [Goblet cell:nucleus]
- NFATC2 [Goblet cell:nucleus] -> TNF [Goblet cell:cytosol]
- IRF8 [Goblet cell:nucleus] -> IL12B [Goblet cell:cytosol]
- NFATC1 [Goblet cell:nucleus] -> IL12B [Goblet cell:cytosol]
- NFATC1 [Goblet cell:nucleus] -> IRF8 [Goblet cell:nucleus]
- NFATC1 [Goblet cell:nucleus] -> TNF [Goblet cell:cytosol]
- SPHK1 [Goblet cell:cytosol] -> MUC5AC [Goblet cell:cytosol]
- MYC [Goblet cell:nucleus] -> ODC1 [Goblet cell:nucleus]
- ODC1 [Goblet cell:nucleus] -> HCO(,3)('-) [Goblet cell:cytosol]
- ODC1 [Goblet cell:nucleus] -> Putrescine [Goblet cell:cytosol]
- Putrescine [Goblet cell:cytosol] -> Cell proliferation [Goblet cell:cytosol]
- SP1 [Goblet cell:nucleus] -> MUC5AC [Goblet cell:cytosol]
- SP1 [Goblet cell:nucleus] -> MUC5B [Goblet cell:cytosol]
- JUN;FOS [Goblet cell:cytosol] -> CEBPD [Goblet cell:nucleus]
- JUN;FOS [Goblet cell:cytosol] -> MUC5AC [Goblet cell:cytosol]
- PTMs in IL-17-induced CIKS-dependent MAPK signaling pathways [Goblet cell:cytosol] -> MAPK10;MAPK8; MAPK9 [Goblet cell:cytosol]
- PTMs in IL-17-induced CIKS-dependent MAPK signaling pathways [Goblet cell:cytosol] -> MAPK14;MAPK11; MAPK13;MAPK12 [Goblet cell:cytosol]
- MAPK14;MAPK11; MAPK13;MAPK12 [Goblet cell:cytosol] -> PTGS2 [Goblet cell:cytosol]
- MAPK14;MAPK11; MAPK13;MAPK12 [Goblet cell:cytosol] -> JUN;FOS [Goblet cell:cytosol]
- MAPK14;MAPK11; MAPK13;MAPK12 [Goblet cell:cytosol] -> ELK1 [Goblet cell:nucleus]
- MAPK14;MAPK11; MAPK13;MAPK12 [Goblet cell:cytosol] -> MAPKAPK2 [Goblet cell:cytosol]
- MAPK14;MAPK11; MAPK13;MAPK12 [Goblet cell:cytosol] -> FOS [Goblet cell:nucleus]
- MAPK14;MAPK11; MAPK13;MAPK12 [Goblet cell:cytosol] -> JUN [Goblet cell:nucleus]
- MAPK14;MAPK11; MAPK13;MAPK12 [Goblet cell:cytosol] -> RELA;REL;NFKB1; RELB;NFKB2 [Goblet cell:cytosol]
- STAT3 [Goblet cell:nucleus] -> ALOX15 [Goblet cell:cytosol]
- ALOX15 [Goblet cell:cytosol] -> Inflammation [Goblet cell:cytosol]
- MAP3K7 [Goblet cell:cytosol] -> CHUK;IKBKB [Goblet cell:cytosol]
- MAP3K7 [Goblet cell:cytosol] -> MAP2K3 [Goblet cell:cytosol]
- MAP3K7 [Goblet cell:cytosol] -> MAP2K6 [Goblet cell:cytosol]
- MAP3K7 [Goblet cell:cytosol] -> MAP3K14 [Goblet cell:cytosol]
- MAP3K7 [Goblet cell:cytosol] -> MAP3K3 [Goblet cell:cytosol]
- MAP3K7 [Goblet cell:cytosol] -> MAP2K4 [Goblet cell:cytosol]
- MAP2K3 [Goblet cell:cytosol] -> MAPK14;MAPK11; MAPK13;MAPK12 [Goblet cell:cytosol]
- MAP2K6 [Goblet cell:cytosol] -> MAPK14;MAPK11; MAPK13;MAPK12 [Goblet cell:cytosol]
- MAP3K14 [Goblet cell:cytosol] -> CHUK;IKBKB [Goblet cell:cytosol]
- MAP3K3 [Goblet cell:cytosol] -> MAP3K3 [Goblet cell:cytosol]
- MAP3K3 [Goblet cell:cytosol] -> MAP2K3 [Goblet cell:cytosol]
- MAP3K3 [Goblet cell:cytosol] -> MAP2K4 [Goblet cell:cytosol]
- MAP3K3 [Goblet cell:cytosol] -> MAP2K6 [Goblet cell:cytosol]
- TRAF6 [Goblet cell:cytosol] -> IKBKG [Goblet cell:cytosol]
- TRAF6 [Goblet cell:cytosol] -> MAP3K7 [Goblet cell:cytosol]
- TRAF6 [Goblet cell:cytosol] -> MAP3K3 [Goblet cell:cytosol]
- TRAF6 [Goblet cell:cytosol] -> TAB1 [Goblet cell:cytosol]
- TRAF6 [Goblet cell:cytosol] -> TAB2 [Goblet cell:cytosol]
- TRAF6 [Goblet cell:cytosol] -> UBB;UBC [Goblet cell:cytosol]
- TRAF6 [Goblet cell:cytosol] -> MAP3K14 [Goblet cell:cytosol]
- TAB1 [Goblet cell:cytosol] -> MAP3K7 [Goblet cell:cytosol]
- TAB2 [Goblet cell:cytosol] -> TAB1 [Goblet cell:cytosol]
- TAB2 [Goblet cell:cytosol] -> MAP3K7 [Goblet cell:cytosol]
- UBB;UBC [Goblet cell:cytosol] -> IKBKG [Goblet cell:cytosol]
- UBB;UBC [Goblet cell:cytosol] -> TAB2 [Goblet cell:cytosol]
- UBB;UBC [Goblet cell:cytosol] -> MAP3K7 [Goblet cell:cytosol]
- UBB;UBC [Goblet cell:cytosol] -> TRAF6 [Goblet cell:cytosol]
- UBB;UBC [Goblet cell:cytosol] -> TRAF3IP2 [Goblet cell:cytosol]
- UBB;UBC [Goblet cell:cytosol] -> NFKBIA;NFKBIB; NFKBIE [Goblet cell:nucleus]
- TRAF2 [Goblet cell:cytosol] -> MAPK activation [Goblet cell:cytosol]
- TRAF2 [Goblet cell:cytosol] -> PTMs in IL-17-induced CIKS-independent singaling pathway [Goblet cell:cytosol]
- TRAF2 [Goblet cell:cytosol] -> SRSF1 [Goblet cell:cytosol]
- MAPK activation [Goblet cell:cytosol] -> MAPK10;MAPK8; MAPK9 [Goblet cell:cytosol]
- MAPK activation [Goblet cell:cytosol] -> MAPK14;MAPK11; MAPK13;MAPK12 [Goblet cell:cytosol]
- MAPK activation [Goblet cell:cytosol] -> MAPK1;MAPK3 [Goblet cell:cytosol]
- PTMs in IL-17-induced CIKS-independent singaling pathway [Goblet cell:cytosol] -> ATF2 [Goblet cell:nucleus]
- PTMs in IL-17-induced CIKS-independent singaling pathway [Goblet cell:cytosol] -> MAPK1;MAPK3 [Goblet cell:cytosol]
- PTMs in IL-17-induced CIKS-independent singaling pathway [Goblet cell:cytosol] -> CEBPB [Goblet cell:nucleus]
- PTMs in IL-17-induced CIKS-independent singaling pathway [Goblet cell:cytosol] -> RELA;REL;NFKB1; RELB;NFKB2 [Goblet cell:nucleus]
- ATF2 [Goblet cell:nucleus] -> Regulation of gene expression [Goblet cell:cytosol]
- SRSF1 [Goblet cell:cytosol] -> mRNA stabilization [Goblet cell:cytosol]
- TRAF5 [Goblet cell:cytosol] -> MAPK activation [Goblet cell:cytosol]
- TRAF5 [Goblet cell:cytosol] -> SRSF1 [Goblet cell:cytosol]
- IKBKE [Goblet cell:cytosol] -> TRAF3IP2 [Goblet cell:cytosol]
- IKBKE [Goblet cell:cytosol] -> TRAF2 [Goblet cell:cytosol]
- TRAF4 [Goblet cell:cytosol] -> TRAF6 [Goblet cell:cytosol]
- JAK1 [Goblet cell:cytosol] -> STAT1 [Goblet cell:nucleus]
- JAK1 [Goblet cell:cytosol] -> STAT3 [Goblet cell:nucleus]
- JAK1 [Goblet cell:cytosol] -> STAT5A; STAT5B [Goblet cell:nucleus]
- JAK1 [Goblet cell:cytosol] -> STAT6 [Goblet cell:nucleus]
- JAK1 [Goblet cell:cytosol] -> IRS1 [Goblet cell:cytosol]
- JAK1 [Goblet cell:cytosol] -> IRS2 [Goblet cell:cytosol]
- JAK1 [Goblet cell:cytosol] -> PTPN11 [Goblet cell:cytosol]
- JAK1 [Goblet cell:cytosol] -> PIK3R2; PIK3R1; PIK3R3 [Goblet cell:cytosol]
- JAK1 [Goblet cell:cytosol] -> STAT2 [Goblet cell:cytosol]
- JAK1 [Goblet cell:cytosol] -> RAF1 [Goblet cell:cytosol]
- STAT1 [Goblet cell:nucleus] -> ALOX15 [Goblet cell:cytosol]
- STAT1 [Goblet cell:nucleus] -> MAP3K8 [Goblet cell:cytosol]
- STAT6 [Goblet cell:nucleus] -> ARG1 [Goblet cell:cytosol]
- STAT6 [Goblet cell:nucleus] -> CCL17 [Goblet cell:cytosol]
- STAT6 [Goblet cell:nucleus] -> CCL2 [Goblet cell:cytosol]
- STAT6 [Goblet cell:nucleus] -> CCL23 [Goblet cell:cytosol]
- STAT6 [Goblet cell:nucleus] -> FCER2 [Goblet cell:cytosol]
- STAT6 [Goblet cell:nucleus] -> COL1A2 [Goblet cell:cytosol]
- STAT6 [Goblet cell:nucleus] -> Chitinase 3L3 [Goblet cell:cytosol]
- STAT6 [Goblet cell:nucleus] -> CCL11 [Goblet cell:cytosol]
- STAT6 [Goblet cell:nucleus] -> CCL26 [Goblet cell:cytosol]
- STAT6 [Goblet cell:nucleus] -> FOXJ1 [Goblet cell:cytosol]
- STAT6 [Goblet cell:nucleus] -> HSD3B1 [Goblet cell:cytosol]
- STAT6 [Goblet cell:nucleus] -> IGHE [Goblet cell:cytosol]
- STAT6 [Goblet cell:nucleus] -> IGHG4 [Goblet cell:cytosol]
- STAT6 [Goblet cell:nucleus] -> IL13RA2 [Goblet cell:membrane]
- STAT6 [Goblet cell:nucleus] -> IL1RN [Goblet cell:cytosol]
- STAT6 [Goblet cell:nucleus] -> RETNLB [Goblet cell:cytosol]
- STAT6 [Goblet cell:nucleus] -> SERPINB3 [Goblet cell:cytosol]
- STAT6 [Goblet cell:nucleus] -> SERPINB4 [Goblet cell:cytosol]
- STAT6 [Goblet cell:nucleus] -> SOCS1 [Goblet cell:nucleus]
- STAT6 [Goblet cell:nucleus] -> SPRR2B [Goblet cell:cytosol]
- STAT6 [Goblet cell:nucleus] -> SCGB3A1 [Goblet cell:cytosol]
- ARG1 [Goblet cell:cytosol] -> L-Ornithine [Goblet cell:cytosol]
- ARG1 [Goblet cell:cytosol] -> Urea [Goblet cell:cytosol]
- L-Ornithine [Goblet cell:cytosol] -> HCO(,3)('-) [Goblet cell:cytosol]
- L-Ornithine [Goblet cell:cytosol] -> Putrescine [Goblet cell:cytosol]
- CCL17 [Goblet cell:cytosol] -> Inflammation [Goblet cell:cytosol]
- CCL23 [Goblet cell:cytosol] -> Inflammation [Goblet cell:cytosol]
- FCER2 [Goblet cell:cytosol] -> Inflammation [Goblet cell:cytosol]
- CCL11 [Goblet cell:cytosol] -> Inflammation [Goblet cell:cytosol]
- CCL26 [Goblet cell:cytosol] -> Inflammation [Goblet cell:cytosol]
- HSD3B1 [Goblet cell:cytosol] -> Steroid Hormone synthesis [Goblet cell:cytosol]
- IGHE [Goblet cell:cytosol] -> Inflammation [Goblet cell:cytosol]
- IGHG4 [Goblet cell:cytosol] -> Inflammation [Goblet cell:cytosol]
- IL13RA2 [Goblet cell:membrane] -> IL13 [Goblet cell:extracellular]
- IL13 [Goblet cell:extracellular] -> IL4R; IL13RA1 [Goblet cell:membrane]
- IL13 [Goblet cell:extracellular] -> NOS2 [Goblet cell:cytosol]
- IL13 [Goblet cell:extracellular] -> ODC1 [Goblet cell:nucleus]
- IL4R; IL13RA1 [Goblet cell:membrane] -> JAK1 [Goblet cell:cytosol]
- IL4R; IL13RA1 [Goblet cell:membrane] -> JAK2 [Goblet cell:cytosol]
- IL4R; IL13RA1 [Goblet cell:membrane] -> TYK2 [Goblet cell:cytosol]
- IL4R; IL13RA1 [Goblet cell:membrane] -> PTPN11 [Goblet cell:cytosol]
- JAK2 [Goblet cell:cytosol] -> STAT1 [Goblet cell:nucleus]
- JAK2 [Goblet cell:cytosol] -> STAT3 [Goblet cell:nucleus]
- JAK2 [Goblet cell:cytosol] -> STAT5A; STAT5B [Goblet cell:nucleus]
- JAK2 [Goblet cell:cytosol] -> STAT6 [Goblet cell:nucleus]
- JAK2 [Goblet cell:cytosol] -> IRS1 [Goblet cell:cytosol]
- JAK2 [Goblet cell:cytosol] -> IRS2 [Goblet cell:cytosol]
- JAK2 [Goblet cell:cytosol] -> PLCG1 [Goblet cell:cytosol]
- JAK2 [Goblet cell:cytosol] -> MAPK1;MAPK3 [Goblet cell:cytosol]
- JAK2 [Goblet cell:cytosol] -> PIK3R2; PIK3R1; PIK3R3 [Goblet cell:cytosol]
- JAK2 [Goblet cell:cytosol] -> STAT2 [Goblet cell:cytosol]
- JAK2 [Goblet cell:cytosol] -> STAT4 [Goblet cell:nucleus]
- JAK2 [Goblet cell:cytosol] -> RAF1 [Goblet cell:cytosol]
- IRS1 [Goblet cell:cytosol] -> GRB2 [Goblet cell:cytosol]
- IRS1 [Goblet cell:cytosol] -> PIK3R2; PIK3R1; PIK3R3 [Goblet cell:cytosol]
- GRB2 [Goblet cell:cytosol] -> SOS1;SOS2 [Goblet cell:cytosol]
- SOS1;SOS2 [Goblet cell:cytosol] -> HRAS [Goblet cell:cytosol]
- HRAS [Goblet cell:cytosol] -> RAF1 [Goblet cell:cytosol]
- RAF1 [Goblet cell:cytosol] -> MAP2K1; MAP2K2 [Goblet cell:cytosol]
- PIK3R2; PIK3R1; PIK3R3 [Goblet cell:cytosol] -> PIK3CB; PIK3CD; PIK3CA [Goblet cell:cytosol]
- PIK3CB; PIK3CD; PIK3CA [Goblet cell:cytosol] -> PtdIns(3,4,5)P3 [Goblet cell:cytosol]
- PtdIns(3,4,5)P3 [Goblet cell:cytosol] -> Intestinal epithelial permeability [Goblet cell:cytosol]
- PtdIns(3,4,5)P3 [Goblet cell:cytosol] -> AKT1;AKT2; AKT3 [Goblet cell:cytosol]
- PtdIns(3,4,5)P3 [Goblet cell:cytosol] -> PRKCZ [Goblet cell:cytosol]
- PtdIns(3,4,5)P3 [Goblet cell:cytosol] -> PDPK1 [Goblet cell:cytosol]
- AKT1;AKT2; AKT3 [Goblet cell:cytosol] -> Smooth muscle contraction [Goblet cell:cytosol]
- AKT1;AKT2; AKT3 [Goblet cell:cytosol] -> Tenascin-C [Goblet cell:cytosol]
- AKT1;AKT2; AKT3 [Goblet cell:cytosol] -> GSK3B [Goblet cell:cytosol]
- AKT1;AKT2; AKT3 [Goblet cell:cytosol] -> DUSP1 [Goblet cell:cytosol]
- AKT1;AKT2; AKT3 [Goblet cell:cytosol] -> MIR101-2; MIR101-1 [Goblet cell:cytosol]
- Tenascin-C [Goblet cell:cytosol] -> Fibrosis [Goblet cell:cytosol]
- GSK3B [Goblet cell:cytosol] -> CEBPB [Goblet cell:nucleus]
- DUSP1 [Goblet cell:cytosol] -> MAPK1;MAPK3 [Goblet cell:cytosol]
- DUSP1 [Goblet cell:cytosol] -> MAPK14;MAPK11; MAPK13;MAPK12 [Goblet cell:cytosol]
- MIR101-2; MIR101-1 [Goblet cell:cytosol] -> DUSP1 [Goblet cell:cytosol]
- PRKCZ [Goblet cell:cytosol] -> IGHE [Goblet cell:cytosol]
- PDPK1 [Goblet cell:cytosol] -> AKT1;AKT2; AKT3 [Goblet cell:cytosol]
- IRS2 [Goblet cell:cytosol] -> PIK3R2; PIK3R1; PIK3R3 [Goblet cell:cytosol]
- PLCG1 [Goblet cell:cytosol] -> 1,2-Diacyglycerol [Goblet cell:cytosol]
- PLCG1 [Goblet cell:cytosol] -> IP3 [Goblet cell:cytosol]
- PLCG1 [Goblet cell:cytosol] -> IRS2 [Goblet cell:cytosol]
- 1,2-Diacyglycerol [Goblet cell:cytosol] -> PRKCD [Goblet cell:cytosol]
- 1,2-Diacyglycerol [Goblet cell:cytosol] -> PRKCE [Goblet cell:cytosol]
- PRKCD [Goblet cell:cytosol] -> STAT3 [Goblet cell:nucleus]
- PRKCD [Goblet cell:cytosol] -> IGHE [Goblet cell:cytosol]
- PRKCD [Goblet cell:cytosol] -> Tenascin-C [Goblet cell:cytosol]
- PRKCE [Goblet cell:cytosol] -> Tenascin-C [Goblet cell:cytosol]
- IP3 [Goblet cell:cytosol] -> ITPR1;ITPR2; ITPR3 [Goblet cell:endoplasmic reticulum]
- ITPR1;ITPR2; ITPR3 [Goblet cell:endoplasmic reticulum] -> Ca('2+) [Goblet cell:cytosol]
- Ca('2+) [Goblet cell:cytosol] -> CALM1; CALM2; CALM3 [Goblet cell:cytosol]
- CALM1; CALM2; CALM3 [Goblet cell:cytosol] -> ADCY9;ADCY5;ADCY2; ADCY7;ADCY3;ADCY1; ADCY4;ADCY6;ADCY8 [Goblet cell:cytosol]
- ADCY9;ADCY5;ADCY2; ADCY7;ADCY3;ADCY1; ADCY4;ADCY6;ADCY8 [Goblet cell:cytosol] -> Cyclic AMP [Goblet cell:cytosol]
- ADCY9;ADCY5;ADCY2; ADCY7;ADCY3;ADCY1; ADCY4;ADCY6;ADCY8 [Goblet cell:cytosol] -> Pyrophosphate [Goblet cell:cytosol]
- Cyclic AMP [Goblet cell:cytosol] -> PRKAR1A;PRKAR1B; PRKAR2A;PRKAR2B [Goblet cell:cytosol]
- Cyclic AMP [Goblet cell:cytosol] -> Inhibition of oxygen and reactive oxygen species production [Goblet cell:cytosol]
- PRKAR1A;PRKAR1B; PRKAR2A;PRKAR2B [Goblet cell:cytosol] -> PRKACA;PRKACB; PRKACG [Goblet cell:cytosol]
- PRKACA;PRKACB; PRKACG [Goblet cell:cytosol] -> CREB1 [Goblet cell:nucleus]
- PRKACA;PRKACB; PRKACG [Goblet cell:cytosol] -> NFATC1 [Goblet cell:nucleus]
- PRKACA;PRKACB; PRKACG [Goblet cell:cytosol] -> RAF1 [Goblet cell:cytosol]
- CREB1 [Goblet cell:nucleus] -> CREM [Goblet cell:nucleus]
- CREB1 [Goblet cell:nucleus] -> IL10 [Goblet cell:cytosol]
- IL10 [Goblet cell:cytosol] -> Anti-inflammatory response [Goblet cell:cytosol]
- TYK2 [Goblet cell:cytosol] -> STAT1 [Goblet cell:nucleus]
- TYK2 [Goblet cell:cytosol] -> STAT3 [Goblet cell:nucleus]
- TYK2 [Goblet cell:cytosol] -> STAT5A; STAT5B [Goblet cell:nucleus]
- TYK2 [Goblet cell:cytosol] -> IRS1 [Goblet cell:cytosol]
- TYK2 [Goblet cell:cytosol] -> IRS2 [Goblet cell:cytosol]
- TYK2 [Goblet cell:cytosol] -> STAT2 [Goblet cell:cytosol]
- TYK2 [Goblet cell:cytosol] -> STAT4 [Goblet cell:nucleus]
- PTPN11 [Goblet cell:cytosol] -> GRB2 [Goblet cell:cytosol]
- IL1RN [Goblet cell:cytosol] -> Inflammation [Goblet cell:cytosol]
- RETNLB [Goblet cell:cytosol] -> Myofibroblast differentiation [Goblet cell:cytosol]
- SERPINB3 [Goblet cell:cytosol] -> Inflammation [Goblet cell:cytosol]
- SERPINB4 [Goblet cell:cytosol] -> Inflammation [Goblet cell:cytosol]
- SOCS1 [Goblet cell:nucleus] -> JAK1 [Goblet cell:cytosol]
- SOCS1 [Goblet cell:nucleus] -> JAK2 [Goblet cell:cytosol]
- SOCS1 [Goblet cell:nucleus] -> TYK2 [Goblet cell:cytosol]
- SPRR2B [Goblet cell:cytosol] -> Inflammation [Goblet cell:cytosol]
- SCGB3A1 [Goblet cell:cytosol] -> Inflammation [Goblet cell:cytosol]
- TRAF3 [Goblet cell:cytosol] -> IL17RA [Goblet cell:membrane]
- TRAF3 [Goblet cell:cytosol] -> IL17RC [Goblet cell:membrane]
- JAK3 [Goblet cell:cytosol] -> STAT3 [Goblet cell:nucleus]
- MMP1 [Goblet cell:extracellular] -> Bone destruction [Goblet cell:extracellular]
- MMP9 [Goblet cell:extracellular] -> Bone destruction [Goblet cell:extracellular]
- MMP3 [Goblet cell:extracellular] -> Bone destruction [Goblet cell:extracellular]
- IL12B;IL23A [Goblet cell:extracellular] -> IL17A [Goblet cell:extracellular]
- IL12B;IL23A [Goblet cell:extracellular] -> IL17F [Goblet cell:extracellular]
- IL1B [Goblet cell:extracellular] -> IL17A [Goblet cell:extracellular]
- IL1B [Goblet cell:extracellular] -> IL17F [Goblet cell:extracellular]
- MMP8 [Goblet cell:extracellular] -> IL13RA2 [Goblet cell:membrane]
- Histamine [Goblet cell:extracellular] -> HRH2 [Goblet cell:membrane]
- HRH2 [Goblet cell:membrane] -> GNAS [Goblet cell:cytosol]
- GNAS [Goblet cell:cytosol] -> ADCY9;ADCY5;ADCY2; ADCY7;ADCY3;ADCY1; ADCY4;ADCY6;ADCY8 [Goblet cell:cytosol]
- TNFSF11 [Goblet cell:cytosol] -> Bone destruction [Goblet cell:extracellular]
- UBE2V1 [Goblet cell:cytosol] -> UBE2N [Goblet cell:cytosol]
- UBE2N [Goblet cell:cytosol] -> TRAF6 [Goblet cell:cytosol]
- UBE2N [Goblet cell:cytosol] -> UBB;UBC [Goblet cell:cytosol]
- UBE2N [Goblet cell:cytosol] -> TRAF2 [Goblet cell:cytosol]
- UBA1 [Goblet cell:cytosol] -> UBE2N [Goblet cell:cytosol]
- UBA1 [Goblet cell:cytosol] -> UBB;UBC [Goblet cell:cytosol]
- USP25 [Goblet cell:cytosol] -> TRAF5 [Goblet cell:cytosol]
- USP25 [Goblet cell:cytosol] -> TRAF6 [Goblet cell:cytosol]
- BTRC;CUL1;FBXW11; FBXW7;RBX1;SKP1;SKP2 [Goblet cell:cytosol] -> TRAF3IP2 [Goblet cell:cytosol]
- BTRC;CUL1;FBXW11; FBXW7;RBX1;SKP1;SKP2 [Goblet cell:cytosol] -> NFKBIA;NFKBIB; NFKBIE [Goblet cell:nucleus]
- BTRC;CUL1;FBXW11; FBXW7;RBX1;SKP1;SKP2 [Goblet cell:cytosol] -> UBB;UBC [Goblet cell:cytosol]
- TBK1 [Goblet cell:cytosol] -> TRAF3IP2 [Goblet cell:cytosol]
- PTPN6 [Goblet cell:cytosol] -> STAT6 [Goblet cell:nucleus]
- L-Arginine [Goblet cell:cytosol] -> L-Citrulline [Goblet cell:cytosol]
- L-Arginine [Goblet cell:cytosol] -> L-Ornithine [Goblet cell:cytosol]
- L-Arginine [Goblet cell:cytosol] -> NO [Goblet cell:cytosol]
- L-Arginine [Goblet cell:cytosol] -> Urea [Goblet cell:cytosol]
- O(,2) [Goblet cell:cytosol] -> L-Citrulline [Goblet cell:cytosol]
- O(,2) [Goblet cell:cytosol] -> NO [Goblet cell:cytosol]
- PTMs in IL-17-inducced CIKS-independent singaling pathway [Goblet cell:cytosol] -> MAPK10;MAPK8; MAPK9 [Goblet cell:cytosol]
- PTMs in IL-17-inducced CIKS-independent singaling pathway [Goblet cell:cytosol] -> MAPK14;MAPK11; MAPK13;MAPK12 [Goblet cell:cytosol]
- PtdIns(4,5)P2 [Goblet cell:cytosol] -> 1,2-Diacyglycerol [Goblet cell:cytosol]
- PtdIns(4,5)P2 [Goblet cell:cytosol] -> IP3 [Goblet cell:cytosol]
- PtdIns(4,5)P2 [Goblet cell:cytosol] -> PtdIns(3,4,5)P3 [Goblet cell:cytosol]
- Ca('2+) [Goblet cell:endoplasmic reticulum] -> Ca('2+) [Goblet cell:cytosol]
- Chitinase 3L3 [Goblet cell:cytosol] -> Inflammation [Goblet cell:cytosol]
- Th17 cell differentiation [Goblet cell:extracellular] -> IL17A [Goblet cell:extracellular]
- ECM remodiling [Goblet cell:extracellular] -> Bone destruction [Goblet cell:extracellular]
- Osteoclast differentiation [Goblet cell:extracellular] -> Bone destruction [Goblet cell:extracellular]

Genes: IL13, MMP8, IL17A, IL6, IL1B, IL17F, MMP1, MMP9, TNFSF11, MMP3, IL21, IL12B, IL23A, HRH2, IL4R, IL13RA1, IL13RA2, IL17RA, IL17RC, ADCY9, ADCY5, ADCY2, ADCY7, ADCY3, ADCY1, ADCY4, ADCY6, ADCY8, IL10, TNF, PRKAR1A, PRKAR1B, PRKAR2A, PRKAR2B, MAPK1, MAPK3, GNAS, MAP2K1, MAP2K2, PRKACA, PRKACB, PRKACG, RAF1, ALOX15, ARG1, CCL17, CCL23, FCER2, COL1A2, CCL11, CCL26, HSD3B1, IGHE, IGHG4, NOS2, IL1RN, JAK1, JAK2, TYK2, PRKCD, RETNLB, SERPINB3, SERPINB4, PTPN6, SPRR2B, CCL2, FOXJ1, SCGB3A1, PRKCE, AKT1, AKT2, AKT3, CALM1, CALM2, CALM3, SPHK1, GRB2, SOS1, SOS2, HRAS, PTPN11, IRS1, PIK3R2, PIK3R1, PIK3R3, IRS2, PLCG1, PIK3CB, PIK3CD, PIK3CA, PRKCZ, MUC5AC, GSK3B, DEFB4A, DEFB4B, CCL7, LCN2, PTGS2, CCL20, TRAF3IP2, IKBKG, MAP3K7, TRAF6, CXCL5, CHUK, IKBKB, JUN, FOS, CSF3, CXCL6, CSF2, CXCL1, ICAM1, MUC5B, CXCL8, MAP2K3, MAPK14, MAPK11, MAPK13, MAPK12, MAP2K6, MAP3K14, MAPK10, MAPK8, MAPK9, TNIP2, MAP3K8, TRAF2, TRAF5, UBB, UBC, UBE2N, RELA, REL, NFKB1, RELB, NFKB2, IKBKE, MAP3K3, MAP2K4, TAB1, TAB2, UBA1, UBE2V1, TRAF4, BTRC, CUL1, FBXW11, FBXW7, RBX1, SKP1, SKP2, TRAF3, SRSF1, TBK1, USP25, DUSP1, MIR101-2, MIR101-1, RPS6KA1, RPS6KA2, RPS6KA3, JAK3, STAT2, PDPK1, MAPKAPK2, ITPR1, ITPR2, ITPR3, CREB1, CREM, NFATC2, NFATC1, IRF8, STAT1, STAT3, STAT5A, STAT5B, STAT6, SOCS1, ODC1, ELK1, MYC, CEBPB, CEBPD, SP1, NFKBIA, NFKBIB, NFKBIE, ATF2, FOSL1, STAT4